Candidate Homo sapiens genes, from OCR of the figure and alias matching: SMAD6, SMAD7, SMAD4, SMAD2, SMAD3, SKI, TWIST1, RHOA

Caption: Overview of the TGF-β signaling pathway. After cellular secretion, TGF-β is sequestered in the ECM as the large latent complex (LLC). Upon release from the LLC, TGF-β binds, assembles, and activates the TGF-β receptor. Activation of this receptor complex initiates canonical and multiple non-canonical TGF-β signaling pathways. From left to right the canonical pathway, ERK1/2 pathway, JNK/p38 pathway, PI3K/Akt pathway, and small GTPase pathway
Paper: Transforming Growth Factor-β and the Renin-Angiotensin System in Syndromic Thoracic Aortic Aneurysms: Implications for Treatment. Daan C.H. van Dorst, et al. Cardiovasc Drugs Ther. 2021;35(6):1233-1252. PMC8578102, F1
Pathway figure: Transforming Growth FactorB and the Renin-Angiotensin System in Syndromic Thoracic Aortic Aneurysms: Implications for Treatment
